# PIK3CG
Organism: Homo sapiens

Complexes listed under this subunit:
- Pik3r5-Pik3cg complex: PIK3CG, PIK3R5 [Compleat, ComplexPortal, KEGG-MEDICUS; PMID 24587488, 15797027, 14755292, 10358071, 20379207]
- Phosphatidylinositol 3-kinase complex class IB, p110gamma/p87: PIK3CG, PIK3R6 [ComplexPortal, KEGG-MEDICUS; PMID 24587488, 14755292, 10358071, 20379207]